Pathway: AMP biosynthesis via salvage pathway
Organism: Lachnoclostridium phytofermentans (strain ATCC 700394 / DSM 18823 / ISDg) (Clostridium phytofermentans)

Class: Purine metabolism

Sub-pathway: AMP from ADP
Step 1 of 1: Adenylate kinase, gene adk (Cphy_3646), UniProt A9KJH3, EC 2.7.4.3
  AMP + ATP = 2 ADP [RHEA:12973]
  Location: Cytoplasm
  Evidence for the pathway: by sequence model

Sub-pathway: AMP from adenine
Step 1 of 1: Adenine phosphoribosyltransferase, gene apt (Cphy_0547), UniProt A9KIA0, EC 2.4.2.7
  AMP + diphosphate = 5-phospho-alpha-D-ribose 1-diphosphate + adenine [RHEA:16609]
  Location: Cytoplasm
  Function: Catalyzes a salvage reaction resulting in the formation of AMP, that is energically less costly than de novo synthesis.
  Evidence for the pathway: by sequence model
